MNXR201375: reaction in the MetaNetX namespace

Reaction: AH2 + cremeomycin = A + N2 + 2-hydroxy-4-methoxybenzoate
Not balanced or not checked.

The same reaction in each source database:
- Rhea 70055: cremeomycin + AH2 = 2-hydroxy-4-methoxybenzoate + N2 + A
